DCD1 (SGD:S000001187)
GO-CAM causal activity model. Organism: Saccharomyces cerevisiae S288C.

Annotated activities:
- DCD1 has dCMP deaminase activity [PMID 3023902]
- DCD1 acts in dTMP biosynthetic process [PMID 6373725]
- DCD1 acts in dUMP biosynthetic process [PMID 6373725]
- DCD1 has zinc ion binding [PMID 30358795]
Other statements:
- DCD1 (located in cytoplasm) [PMID 14562095]